Text mining of the figure suggests these Homo sapiens genes: RHOA, JAK2, RHO, HLF
Text mining of the figure suggests these Mus musculus genes: Rhoa, Jak2, Rho, Hlf, Mp

Caption: Proposed signaling pathways in the development of hepatic portal hypertension. RhoA/Rho-kinase: GGPP “lipidizes” RhoA to form membrane-bound RhoA and to activate Rho-kinase. AT1R stimulates JAK2 to phosphorylate and then activate Rho-kinase. Activated Rho-kinase phosphorylates the myosin targeting subunit 1, which inactivates myosin phosphatase. The inactivation of myosin phosphatase increases the phosphorylation of myosin light chain and promotes vasoconstriction. CPI-17 combines with myosin light chain phosphatase to inhibit the activation of the enzymes and promote the contraction of smooth muscle cells. The activation of Rho-kinase could downregulate the expression of eNOS and reduce its activity. The coupling of AT1R to Gaq/11 and Ga12/13 promotes Rho-kinase activation, which is involved in extracellular matrix production. JAK2/STAT3: Cytokines activate the JAK2/STAT3 pathway. Enhanced JAK2/STAT3 signaling upregulates TGF-β and iNOS expression and accelerates intestinal inflammation, which aggravates endothelial dysfunction and angiogenesis. IL-6 binds to its receptor, activates JAK2, phosphorylates it, and then causes the phosphorylation of STAT3 in cells, thereby activating HSC and promoting hypoxia inducible factor expression. These events can upregulate the activation of IL-6 and reactivate the STAT3 pathway, which forms a loop, constantly activating HSC, causing vessel contraction, and ultimately increasing portal pressure. AT1R: Angiotensin-type II receptor 1; CPI-17: C-protein inhibitor protein; eNOS: Endothelial nitric oxide synthase; GGPP: Geranylgeranyl pyrophosphate; HIF: Hypoxia inducible factor; HSC: Hepatic stellate cell; IL-6: Interleukin-6; IL-6R: Interleukin-6 receptor; iNOS: Inducible nitric oxide synthase; JAK2: Janus kinase 2; MLCP: Myosin light chain phosphatase; MP: Myosin phosphatase; MYPT1: Myosin phosphatase target subunit 1; RhoA: Ras homolog gene family member A; STAT3: Signal transducers and activators of transcription; TGF-β: Transforming growth factor β; VEGF: Vascular endothelial growth factor.
Paper: Research progress on signaling pathways in cirrhotic portal hypertension. Wen Xu, et al. World J Clin Cases. 2018 Sep 26;6(10):335-343. PMC6163134, F2
Pathway figure: Proposed signaling pathways in the development of hepatic portal hypertension
